IBTK
Organism: Homo sapiens
Identifier: Q9P2D0
Protein name: Inhibitor of Bruton tyrosine kinase

Regulation collected from pathway and interaction resources:
BTK (Tyrosine-protein kinase BTK) acts on IBTK [BioGRID, DOMINO, HINT, HPRD, PhosphoPoint, SPIKE; PMID 18596081, 11577348, 21482705]
PRKCB (Protein kinase C beta type) inhibits IBTK [PhosphoSite, SIGNOR, iPTMnet; PMID 21482705]
FOXP3 (Forkhead box protein P3) regulates transcription of IBTK [HTRIdb; PMID 20554955]
Phosphorylation at Ser1200 by PRKCB [PhosphoSite, SIGNOR; PMID 21482705]
Phosphorylation at Ser1203 by PRKCB [PhosphoSite, SIGNOR; PMID 21482705]

Intercellular roles and location: intracellular